Pathway figure: Protective effects of FGF-1 on ARPE-19 cells through the AMPK/mTOR signaling pathway
Paper: Beneficial Effects of Fibroblast Growth Factor-1 on Retinal Pigment Epithelial Cells Exposed to High Glucose-Induced Damage: Alleviation of Oxidative Stress, Endoplasmic Reticulum Stress, and Enhancement of Autophagy. Hsin-Wei Huang, et al. Int J Mol Sci. 2024 Mar;25(6). PMC10970413, F6
Text mining of the figure suggests these Homo sapiens genes: FGF1, PRKAA1, PRKAA2, PRKAB1, PRKAB2, PRKAG1, PRKAG2, PRKAG3, MTOR, BAX, BCL2, GTF2H1, SQSTM1, KHDRBS1, NUP62, DCTN4

Caption: Protective effects of FGF-1 on ARPE-19 cells through the AMPK/mTOR signaling pathway. Black arrows represent facilitation, black broken arrows represent inhibition, red upward arrows represent increases, red downward arrows represent decreases
